Pathway: poly(glycerol phosphate) teichoic acid biosynthesis
Organism: Bacillus subtilis (strain 168)

Class: Cell wall biogenesis

Member: UDP-N-acetylglucosamine 2-epimerase, gene mnaA (BSU35660), UniProt P39131, EC 5.1.3.14
  UDP-N-acetyl-alpha-D-glucosamine = UDP-N-acetyl-alpha-D-mannosamine [RHEA:17213]
  Location: Cytoplasm
Member: N-acetylglucosaminyldiphosphoundecaprenol N-acetyl-beta-D-mannosaminyltransferase, gene tagA (BSU35750), UniProt P27620, EC 2.4.1.187
  UDP-N-acetyl-alpha-D-mannosamine + N-acetyl-alpha-D-glucosaminyl-di-trans,octa-cis-undecaprenyl diphosphate = N-acetyl-beta-D-mannosaminyl-(1->4)-N-acetyl-alpha-D-glucosaminyl di-trans,octa-cis-undecaprenyl diphosphate + UDP + H(+) [RHEA:16053] PMID:16953575, PMID:17163636, PMID:2977387
  Evidence for the pathway: experimental (PMID:19376878)
Member: Teichoic acid glycerol-phosphate primase, gene tagB (BSU35760), UniProt P27621, EC 2.7.8.44
  N-acetyl-beta-D-mannosaminyl-(1->4)-N-acetyl-alpha-D-glucosaminyl di-trans,octa-cis-undecaprenyl diphosphate + CDP-glycerol = 4-O-[(2R)-glycerylphospho]-N-acetyl-beta-D-mannosaminyl-(1->4)-N-acetyl-alpha-D-glucosaminyl di-trans,octa-cis-undecaprenyl diphosphate + CMP + H(+) [RHEA:33815] PMID:16150696, PMID:17163636
  Location: Cell membrane; Peripheral membrane protein; Cytoplasmic side
  Function: Catalyzes the addition of a single glycerol phosphate residue to the prenoldiphosphate-linked disaccharide, as a primer for polymerization by TagF.
Member: Glycerol-3-phosphate cytidylyltransferase, gene tagD (BSU35740), UniProt P27623, EC 2.7.7.39
  sn-glycerol 3-phosphate + CTP + H(+) = CDP-glycerol + diphosphate [RHEA:13361] PMID:14506262, PMID:8393871
  Regulation: Inhibited by the divalent cations cadmium, mercury, tin, copper and zinc.
  Location: Cytoplasm
Member: Poly(glycerol-phosphate) alpha-glucosyltransferase, gene tagE (BSU35730), UniProt P13484, EC 2.4.1.52
  4-O-{[(2R)-1-glycerylphospho](n)-(2R)-1-glycerylphospho}-N-acetyl-beta-D-mannosaminyl-(1->4)-N-acetyl-alpha-D-glucosaminyl undecaprenyl diphosphate + n UDP-alpha-D-glucose = 4-O-{[(2R)-2-alpha-D-glucosyl-1-glycerylphospho](n)-(2R)-1-glycerylphospho}-N-acetyl-beta-D-mannosaminyl-(1->4)-N-acetyl-alpha-D-glucosaminyl undecaprenyl diphosphate + n UDP + n H(+) [RHEA:15845] PMID:21558268
  Location: Cytoplasm
Member: Teichoic acid poly(glycerol phosphate) polymerase, gene tagF (BSU35720), UniProt P13485, EC 2.7.8.12
  4-O-[(2R)-glycerylphospho]-N-acetyl-beta-D-mannosaminyl-(1->4)-N-acetyl-alpha-D-glucosaminyl di-trans,octa-cis-undecaprenyl diphosphate + n CDP-glycerol = 4-O-{[(2R)-1-glycerylphospho](n)-(2R)-1-glycerylphospho}-N-acetyl-beta-D-mannosaminyl-(1->4)-N-acetyl-alpha-D-glucosaminyl undecaprenyl diphosphate + n CMP + n H(+) [RHEA:13565] PMID:12637499, PMID:16141206, PMID:18465758, PMID:19520862
  Location: Cell membrane; Peripheral membrane protein
  Function: Responsible for the polymerization of the main chain of the major teichoic acid by sequential transfer of glycerol phosphate units from CDP-glycerol to the disaccharide linkage unit. Synthesizes polymers of approximately 35 glycerol phosphate units in length.
Member: Probable undecaprenyl-phosphate N-acetylglucosaminyl 1-phosphate transferase, gene tagO (BSU35530), UniProt O34753, EC 2.7.8.33
  di-trans,octa-cis-undecaprenyl phosphate + UDP-N-acetyl-alpha-D-glucosamine = N-acetyl-alpha-D-glucosaminyl-di-trans,octa-cis-undecaprenyl diphosphate + UMP [RHEA:28090]
  Cofactors: Mg(2+), Mn(2+)
  Location: Cell membrane; Multi-pass membrane protein
  Function: Catalyzes the formation of undecaprenyl-PP-N-acetylglucosamine. Involved in the synthesis of anionic cell-wall polymers as it mediates the initiation of the linkage unit formation that appears to be common to the two types of teichoic acids attached to the peptidoglycan of B.subtilis; may also be involved in teichuronic acid biosynthesis (Probable).
